A mathematical model


Rules and equations
- d(v)/dt = ica + ikca + ik + isna + il + ih + idr + ina + inmda + iampa + ggaba * gaba * (egaba - v) + i
- d(u)/dt = 2 * buf * ((gca(v, gbarca, sca, vcah) + gl * caleak + gnmda(v, gbarnmda, me, mg) * canmda) * (eca - v) / zf - u / tc) / r
- d(h)/dt = alphah(v, th) * (1 - h) - betah(v, th) * h
- d(n)/dt = alphan(v, tk, vdrh) * (1 - n) - betan(v, tk, vdrh) * n
- d(q)/dt = (hinf(v, slh, vhh) - q) / tauh(v, th0, vtauh)
- d(vgaba)/dt = ilg + inag + idrg + gnmdagg(vgaba, gnmdabarg, me, mg) * (enmda - vgaba) + gampag * (eampa - vgaba) + iapp
- d(ng)/dt = tng * ang(vgaba) * (1 - ng) - bng(vgaba, tbn) * ng
- d(hg)/dt = thg * ahg(vgaba) * (1 - hg) - bhg(vgaba) * hg
- d(gaba)/dt = as * gspikeg(vgaba) * (1 - gaba) - bs * (1 - gspikeg(vgaba)) * gaba
- il = gl * (el - v)
- ih = gbarh * q * (eh - v)
- isna = gsna * na(v, slna, vhna) * (ena - v)
- ikca = gkca(u, gbarkca, k) * (ek - v)
- ik = gk(v, gbark, vhk, vsk) * (ek - v)
- ica = gca(v, gbarca, sca, vcah) * (eca - v)
- ina = gna(v, h, gbarna) * (ena - v)
- idr = gbardr * n^4 * (ek - v)
- nmda = gnmda(v, gbarnmda, me, mg)
- inmda = gnmda(v, gbarnmda, me, mg) * (enmda - v)
- iampa = gampa * (eampa - v)
- inag = gnag(vgaba, hg, gbarnag) * (55 - vgaba)
- idrg = gdrg(vgaba, ng, gbardrg) * (-90 - vgaba)
- ilg = glg * (-51 - vgaba)
- t = time

Functions
- max(x, y) = {x if x > y; otherwise y}
- min(x, y) = {x if x < y; otherwise y}
- heav(x) = {0 if x < 0; 0.5 if x = 0; 1 if x > 0; otherwise 0}
- mod(x, y) = {x - y * ceiling(x / y) if x < 0 xor y < 0; otherwise x - y * floor(x / y)}
- hinf(v, slh, vhh) = 1 / (1 + exp((v - vhh) / slh))
- tauh(v, th0, vtauh) = th0 * exp(0.075 * (v - vtauh)) / (1 + exp(0.083 * (v - vtauh)))
- na(v, slna, vhna) = 1 / (1 + exp((-(v - vhna)) / slna))
- gkca(x, gbarkca, k) = gbarkca * x^4 / (x^4 + k^4)
- gk(x, gbark, vhk, vsk) = gbark / (1 + exp((-(x - vhk)) / vsk))
- alphac(v, sca, vcah) = {(-0.0032) * (v - vcah) / (exp((-(v - vcah)) / sca) - 1) if abs(v - vcah) > 1e-05; otherwise (-0.0032) * 1e-05 / (exp((-1e-05) / sca) - 1)}
- betac(v, vcah) = 0.05 * exp((-(v - vcah + 5)) / 40)
- csinf(v, sca, vcah) = alphac(v, vcah, sca) / (alphac(v, vcah, sca) + betac(v, vcah))
- gca(v, gbarca, sca, vcah) = gbarca * csinf(v, sca, vcah)^4
- alpham(v) = (-0.32) * (v + 31) / (exp((-(v + 31)) / 4) - 1)
- betam(v) = 0.28 * (v + 4) / (exp((v + 4) / 5) - 1)
- minf(v) = alpham(v) / (alpham(v) + betam(v))
- alphah(v, th) = 0.2 * th * exp(-(v + 47) / 18)
- betah(v, th) = 25 * th / (1 + exp((-(v + 24)) / 5))
- gna(v, h, gbarna) = gbarna * minf(v)^3 * h
- alphan(v, tk, vdrh) = (-0.0032) * tk * (v + 5) / (exp((-(v - vdrh)) / 10) - 1)
- betan(v, tk, vdrh) = 0.05 * tk * exp(-(v - vdrh + 5) / 16)
- gnmda(v, gbarnmda, me, mg) = gbarnmda / (1 + 0.28 * mg * exp((-me) * v))
- amg(vgaba) = 0.1 * (vgaba + 30) / (1 - exp((-(vgaba + 30)) / 10))
- bmg(vgaba) = 4 * exp((-(vgaba + 55)) / 18)
- minfgg(vgaba) = amg(vgaba) / (amg(vgaba) + bmg(vgaba))
- ahg(vgaba) = 0.07 * exp((-(vgaba + 53)) / 20)
- bhg(vgaba) = 1 / (1 + exp((-(vgaba + 23)) / 10))
- gnag(vgaba, hg, gbarnag) = gbarnag * minfgg(vgaba)^3 * hg
- ang(vgaba) = 0.01 * (vgaba + 29) / (1 - exp((-(vgaba + 29)) / 10))
- bng(vgaba, tbn) = tbn * 0.125 * exp((-(vgaba + 39)) / 80)
- gdrg(vgaba, ng, gbardrg) = gbardrg * ng^4
- gnmdagg(vgaba, gnmdabarg, me, mg) = gnmdabarg / (1 + 0.28 * mg * exp((-me) * vgaba))
- gspikeg(vgaba) = 1 / (1 + exp((-vgaba) / 2))

Parameters
i = 0; iapp = 0; gbarnmda = 0; ggaba = 0; gampa = 0; eca = 50; ek = -90; ena = 55; enmda = 0; eampa = 0; egaba = -90; eh = -20
gl = 0.18; el = -35; vhh = -95; slh = 8; th0 = 625; vtauh = -112; gbarh = 2; gsna = 0.13; vhna = -50; slna = 5; gbarkca = 7.8; k = 160
gbark = 1; vhk = -10; vsk = 7; caleak = 0.1; canmda = 0; buf = 0.00023; r = 0.2; tc = 0.52; zf = 0.019298; gbarca = 2.5; vcah = -52; sca = 3
caconst = 0.016; th = 0.05; gbarna = 50; vdrh = -5; tk = 1; gbardr = 2; mg = 0.5; me = 0.062; glg = 0.05; gbarnag = 22; gbardrg = 7; tng = 1
thg = 5; tbn = 0.7; as = 12; bs = 0.1; vgnz = 0; dg = 0; gampag = 0; gnmdabarg = 0; v = -60; u = 50; vgaba = -40; ng = 0
hg = 0; gaba = 0; h = 0; n = 0; q = 0

This is DAandGABAneurons.ode (SBML model, repository matthiaskoenig/sbmlutils).



XPP model
This model was converted from XPP ode format to SBML using sbmlutils-0.1.5a6.
# The model consists of one DA neuron and one GABA neuron # for a reduced model set spike-producing currents (fast sodium and delayed rectifier potassium currents) to 0
# Injected currents to DA and GABA neurons par I=0, Iapp=0
# ===============DA neuron=====================
# Synaptic conductances par gbarnmda=0, ggaba=0,gampa=0
# Reversal potentials par ECa=50., EK=-90., ENa=55., ENMDA=0., EAMPA=0., Egaba=-90.,Eh=-20.
# Leak current par gL=0.18, EL=-35 IL=gL*(EL-v)
# H-current par vhh=-95, slh=8, th0=625, vtauh=-112, gbarh=2 hinf(v)=1/(1+exp((v-vhh)/slh)) tauh(v)=th0*exp(0.075*(v-vtauh))/(1+exp(0.083*(v-vtauh))) Ih=gbarh*q*(Eh-v)
# subthreshold Na current par gSNa=0.13, vhna=-50, slna=5 na(v)=1/(1+exp(-(v-vhna)/slna)) Isna=gSNa*na(v)*(Ena-v)
# SK current par gbarKCa=7.8, k=160 gKCa(x)=gbarKCa*(x**4)/((x**4) + (k**4)) IKCa=gKCa(u)*(EK-v)
# Instantaneous K+ current par gbarK=1., vHk=-10, vSk=7 gK(x)=gbarK/(1. + exp(-(x-vHk)/vSk)) IK=gK(v)*(EK-v)
# Ca2+ balance parameters & constants par caLeak=0.1, caNMDA=0, buf=0.00023, r=0.2, tc=0.52, zF=.019298
# Ca2+ current par gbarCa=2.5, Vcah=-52, Sca=3., CaConst=0.016 alphac(V)=if (abs(V-Vcah)>0.00001) then (-0.0032*(V-Vcah)/(exp(-(V-Vcah)/Sca) - 1.)) else (-0.0032*0.00001/(exp(-0.00001/Sca)-1.)) betac(V)=0.05*exp(-(V-Vcah+5.)/40.) csinf(V)=alphac(V)/(alphac(V)+betac(V)) gCa(V)=gbarCa*(csinf(V)**4) Ica=gCa(v)*(ECa-v)
# Na+ current par th=0.05, gbarNa=50; alpham(V)=-0.32*(V+31.)/(exp(-(V+31.)/4.) - 1.) betam(V)=0.28*(V+4.)/(exp((V+4.)/5.) - 1.) minf(v)=alpham(v)/(alpham(v)+betam(v)) alphah(V)=0.2*th*exp(-((V+47.)/18.)) betah(V)=25.*th/(1.+(exp(-(V+24.)/5.))) gNa(v,h)=gbarNa*(minf(v)**3)*h Ina=gNa(v,h)*(ENa-v)
# Delayed rectifier K+ current par Vdrh=-5, tk=1, gbarDR=2 alphan(V)=-0.0032*tk*(V+5.)/(exp(-(V-Vdrh)/10.) - 1.) betan(V)=0.05*tk*exp(-((V-Vdrh+5.)/16.)) Idr=gbarDR*(n**4)*(EK-v)
# NMDA current par Mg=0.5, me=0.062 gnmda(v)=gbarnmda/(1+0.28*Mg*exp(-me*v)) aux nmda=gnmda(v) #nmdasig=1/(1+exp(-(-nmdathresh)/nmdasl)); Inmda=gnmda(v)*(ENMDA-v)
# AMPA current Iampa=gampa*(EAMPA-v) #ampasig=1/(1+exp(-(y[2]*y[6]-ampathresh)/ampasl));
v'=Ica + IKCa + IK + IsNa + IL + Ih + Idr + Ina + Inmda +Iampa + ggaba*gaba*(Egaba-v) + I u'= 2.*buf*((gCa(v)+gL*caLeak+gnmda(v)*caNMDA)*(ECa - v)/zF - u/tc)/r h'= alphah(v)*(1.-h)-betah(v)*h n'= alphan(v)*(1.-n)-betan(v)*n q'= (hinf(v)-q)/tauh(v)
# =================GABA neuron========================================== par glg=0.05, gbarnag=22, gbardrg=7, tng=1, thg=5, tbn=0.7, as=12, bs=0.1, vgnz=0, dg=0 par gampag=0, gnmdabarg=0;
# N+ on GABA neuron amg(vgaba)=0.1*(vgaba+30.0)/(1.0-exp(-(vgaba+30.0)/10.0)) bmg(vgaba)=4.0*exp(-(vgaba+55.0)/18.0) minfgg(vgaba)=amg(vgaba)/(amg(vgaba)+bmg(vgaba)) ahg(vgaba)=0.07*exp(-(vgaba+53.0)/20.0) bhg(vgaba)=1.0/(1.0+exp(-(vgaba+23.0)/10.0)) gnag(vgaba,hg)=gbarnag*(minfgg(vgaba)**3)*hg Inag = gnag(vgaba,hg)*(55-vgaba)
# K+ on GABA neuron ang(vgaba)=0.01*(vgaba+29.0)/(1.0-exp(-(vgaba+29.0)/10.0)) bng(vgaba)=tbn*0.125*exp(-(vgaba+39.0)/80.0) gdrg(vgaba,ng)=gbardrg*(ng**4) gnmdagg(vgaba)=gnmdabarg/(1+0.28*Mg*exp(-me*vgaba)) gspikeg(vgaba)=1/(1+exp(-vgaba/2)) Idrg = gdrg(vgaba,ng)*(-90-vgaba)
# Leak current on GABA neuron ILg=glg*(-51-vgaba)
vgaba' = ILg + Inag + Idrg + gnmdagg(vgaba)*(eNMDA-vgaba) + gampag*(eAMPA-vgaba) + Iapp ng'=tng*(ang(vgaba)*(1-ng))-bng(vgaba)*ng hg'=thg*(ahg(vgaba)*(1-hg))-bhg(vgaba)*hg gaba'=as*gspikeg(vgaba)*(1-gaba)-bs*(1-gspikeg(vgaba))*gaba
init v=-60, u=50, vgaba=-40, ng=0, hg=0, gaba=0
@ MAXSTOR=40000,TOTAL=1000,bell=0,XP=v,YP=u @ BOUND=10000,DT=0.05,METH=stiff,YLO=40,YHI=130,XLO=-80,XHI=0
done
This file has been produced by sbmlutils.
Copyright © 2017 Matthias Koenig
Redistribution and use of any part of this model, with or without modification, are permitted provided that the following conditions are met:
Redistributions of this SBML file must retain the above copyright notice, this list of conditions and the following disclaimer.
Redistributions in a different form must reproduce the above copyright notice, this list of conditions and the following disclaimer in the documentation and/or other materials provided with the distribution.